Endocrine-Resistant Breast Cancer: Mechanisms and Treatment
Endocrine-Resistant Breast Cancer: Mechanisms and Treatment. Andreas D. Hartkopf, et al. Breast Care (Basel). 2020 Aug;15(4):347-354. PMC7490658, F1

Simplified presentation of phosphoinositide 3-kinase (PI3K)/AKT/mTOR signaling in endocrine-resistant breast cancer. The PI3K/AKT pathway is activated by various receptor tyrosine kinases (RTKs). The mammalian target of rapamycin complex (mTORC) is an important downstream effector of PIK3/AKT. Activation of the PI3K/AKT/mTOR pathway promotes cell growth and proliferation. The estrogen receptor (ER) is a transcription factor that is activated by estrogen binding and that regulates various genes involved in tumor formation. Accumulation and binding of cyclin D to the cyclin-dependent kinases (CDK) 4 and 6 leads to cell cycle progression. Drugs to overcome endocrine resistance are displayed in red.

Automatic matches of the figure's words to Homo sapiens gene names (unchecked): MAPKAP1, MTOR, RICTOR, MLST8, RPTOR, PIK3CA, PIK3CB, PIK3CD, PIK3CG, PIK3R3, PIK3R4, PIK3R5, PIK3R6, PIK3R1, PIK3R2, AKT1, AKT2, AKT3, CCND1, CCND2, CCND3, CDK6, CDK4
